Organism: Homo sapiens
Source: miRTarBase
Content: experimentally tested microRNA to target interactions; genes are those of the organism named

Weak evidence from HITS-CLIP, PMID 19536157 (5):
ZCCHC24, MED8, CHORDC1, PRKCH, NUDT7

Weak evidence from HITS-CLIP, PMID 23313552 (1):
- TSC22D2 (TSC22 domain family member 2)

Weak evidence from HITS-CLIP, PMID 23824327 (34):
- AFF4 (ALF transcription elongation factor 4)
- AK2 (adenylate kinase 2)
- ANKS6 (ankyrin repeat and sterile alpha motif domain containing 6)
- AP1S2 (adaptor related protein complex 1 subunit sigma 2)
- BCL11B (BCL11 transcription factor B)
- BRD4 (bromodomain containing 4)
- CACNG8 (calcium voltage-gated channel auxiliary subunit gamma 8)
- CCDC149 (coiled-coil domain containing 149)
- CEP78 (centrosomal protein 78)
- CHCHD3 (coiled-coil-helix-coiled-coil-helix domain containing 3)
- CHCHD5 (coiled-coil-helix-coiled-coil-helix domain containing 5)
- CPT1B (carnitine palmitoyltransferase 1B)
- EFNA5 (ephrin A5)
- FAAP24 (FA core complex associated protein 24)
- FNBP1L (formin binding protein 1 like)
- GPR107 (G protein-coupled receptor 107)
- GPR45 (G protein-coupled receptor 45)
- MICA (MHC class I polypeptide-related sequence A)
- MVK (mevalonate kinase)
- MYRF (myelin regulatory factor)
- NUDT3 (nudix hydrolase 3)
- PAIP2B (poly(A) binding protein interacting protein 2B)
- PDF (peptide deformylase, mitochondrial)
- SLCO4C1 (solute carrier organic anion transporter family member 4C1)
- SMYD1 (SET and MYND domain containing 1)
- SOWAHC (sosondowah ankyrin repeat domain family member C)
- STEAP4 (STEAP4 metalloreductase)
- TCF7L2 (transcription factor 7 like 2)
- TOMM22 (translocase of outer mitochondrial membrane 22)
- UBE2J1 (ubiquitin conjugating enzyme E2 J1)
- WWC3 (WWC family member 3)
- ZBTB22 (zinc finger and BTB domain containing 22)
- ZNF641 (zinc finger protein 641)
- ZNF793 (zinc finger protein 793)

Weak evidence from PAR-CLIP, PMID 21572407 (4):
- CDC23 (cell division cycle 23)
- EGLN3 (egl-9 family hypoxia inducible factor 3)
- OSBPL1A (oxysterol binding protein like 1A)
- SPATA18 (spermatogenesis associated 18)

Weak evidence from PAR-CLIP, PMID 22012620 (8):
IKZF2, BCLAF3, LDHD, GPR176, NETO1, SH3TC2, FRK, ZNF502

Weak evidence from PAR-CLIP, PMID 22100165 (1):
- CACNA1C (calcium voltage-gated channel subunit alpha1 C)

Weak evidence from PAR-CLIP, PMID 22291592 (1):
ENPP1

Weak evidence from PAR-CLIP, PMID 23446348 (2):
EID2B SEZ6L

Weak evidence from PAR-CLIP, PMID 23592263 (3):
- APPBP2 (amyloid beta precursor protein binding protein 2)
- BCAN (brevican)
- CD55 (CD55 molecule (Cromer blood group))

Weak evidence from PAR-CLIP, PMID 23708386 (1):
- CCDC144A (coiled-coil domain containing 144A)

Weak evidence from PAR-CLIP, PMID 24398324 (2):
TSKU ZNF703

Weak evidence from PAR-CLIP, PMID 26701625 (1):
CBX6

Weak evidence from PAR-CLIP, PMID 27292025 (2):
MYO18A, TMX2

microRNA: hsa-miR-3938
